Organism: Homo sapiens

Receptors in cell-cell communication lists:
[this ligand] (Gap junction gamma-2 protein): listed by NeuronChatDB; Gap junction protein

Ligand: GJC2
Protein name: Gap junction gamma-2 protein